RHEA:37139: 1-(9Z,12Z,15Z)-octadecatrienoyl-sn-glycero-3-phosphate + (9Z)-octadecenoyl-CoA = 1-(9Z,12Z,15Z)-octadecatrienoyl-2-(9Z)-octadecenoyl-sn-glycero-3-phosphate + CoA

Participants:
- 1-(9Z,12Z,15Z)-octadecatrienoyl-sn-glycero-3-phosphate [1-linolenoyl-sn-glycero-3-phosphate(2−)]: CHEBI:74549; formula C21H35O7P, charge -2; SMILES CC/C=C\C/C=C\C/C=C\CCCCCCCC(=O)OC[C@@H](O)COP(=O)([O-])[O-]
- (9Z)-octadecenoyl-CoA [oleoyl-CoA(4−)]: CHEBI:57387; formula C39H64N7O17P3S, charge -4; SMILES CCCCCCCC/C=C\CCCCCCCC(=O)SCCNC(=O)CCNC(=O)[C@H](O)C(C)(C)COP(=O)([O-])OP(=O)([O-])OC[C@H]1O[C@@H](n2cnc3c(N)ncnc32)[C@H](O)[C@@H]1OP(=O)([O-])[O-]
- 1-(9Z,12Z,15Z)-octadecatrienoyl-2-(9Z)-octadecenoyl-sn-glycero-3-phosphate [1-linolenoyl-2-oleoyl-sn-glycero-3-phosphate(2−)]: CHEBI:74550; formula C39H67O8P, charge -2; SMILES CC/C=C\C/C=C\C/C=C\CCCCCCCC(=O)OC[C@H](COP(=O)([O-])[O-])OC(=O)CCCCCCC/C=C\CCCCCCCC
- CoA [coenzyme A(4−)]: CHEBI:57287; formula C21H32N7O16P3S, charge -4; SMILES CC(C)(COP(=O)([O-])OP(=O)([O-])OC[C@H]1O[C@@H](n2cnc3c(N)ncnc32)[C@H](O)[C@@H]1OP(=O)([O-])[O-])[C@@H](O)C(=O)NCCC(=O)NCCS
Reaction SMILES (left to right): CC/C=C\C/C=C\C/C=C\CCCCCCCC(=O)OC[C@@H](O)COP(=O)([O-])[O-].CCCCCCCC/C=C\CCCCCCCC(=O)SCCNC(=O)CCNC(=O)[C@H](O)C(C)(C)COP(=O)([O-])OP(=O)([O-])OC[C@H]1O[C@@H](N2C=NC3=C2N=CN=C3N)[C@H](O)[C@@H]1OP(=O)([O-])[O-]>>CC/C=C\C/C=C\C/C=C\CCCCCCCC(=O)OC[C@H](COP(=O)([O-])[O-])OC(=O)CCCCCCC/C=C\CCCCCCCC.CC(C)(COP(=O)([O-])OP(=O)([O-])OC[C@H]1O[C@@H](N2C=NC3=C2N=CN=C3N)[C@H](O)[C@@H]1OP(=O)([O-])[O-])[C@@H](O)C(=O)NCCC(=O)NCCS
Status: approved, chemically balanced.
Gene Ontology function: GO:0003841 1-acylglycerol-3-phosphate O-acyltransferase activity
Specific form of: a 1-acyl-sn-glycero-3-phosphate + an acyl-CoA = a 1,2-diacyl-sn-glycero-3-phosphate + CoA (RHEA:19709)

Enzymes curated in Swiss-Prot (16 proteins, 8 organisms):
- Homo sapiens (Human): AGPAT2, 1-acyl-sn-glycerol-3-phosphate acyltransferase beta (O15120; physiological direction left-to-right; experimental; PMID:21873652); GPAT3, Glycerol-3-phosphate acyltransferase 3 (Q53EU6; physiological direction left-to-right; experimental; PMID:19318427); LCLAT1, Lysocardiolipin acyltransferase 1 (Q6UWP7; physiological direction left-to-right; experimental; PMID:16620771); AGPAT1, 1-acyl-sn-glycerol-3-phosphate acyltransferase alpha (Q99943; physiological direction left-to-right; experimental; PMID:21873652)
- Bos taurus (Bovine): AGPAT1, 1-acyl-sn-glycerol-3-phosphate acyltransferase alpha (Q95JH2; physiological direction left-to-right; by similarity)
- Danio rerio (Zebrafish) (Brachydanio rerio): gpat3, Glycerol-3-phosphate acyltransferase 3 (Q6DG38; physiological direction left-to-right; by similarity); lclat1, Lysocardiolipin acyltransferase 1 (Q6NYV8; physiological direction left-to-right; by similarity)
- Gallus gallus (Chicken): LCLAT1, Lysocardiolipin acyltransferase 1 (Q5F3X0; physiological direction left-to-right; by similarity); GPAT3, Glycerol-3-phosphate acyltransferase 3 (Q5ZLL8; physiological direction left-to-right; by similarity)
- Mus musculus (Mouse): Agpat1, 1-acyl-sn-glycerol-3-phosphate acyltransferase alpha (O35083; physiological direction left-to-right; by similarity); Lclat1, Lysocardiolipin acyltransferase 1 (Q3UN02; physiological direction left-to-right; by similarity); Gpat3, Glycerol-3-phosphate acyltransferase 3 (Q8C0N2; physiological direction left-to-right; by similarity); Agpat2, 1-acyl-sn-glycerol-3-phosphate acyltransferase beta (Q8K3K7; physiological direction left-to-right; by similarity)
- Ovis aries (Sheep): AGPAT1, 1-acyl-sn-glycerol-3-phosphate acyltransferase alpha (Q95JH0; physiological direction left-to-right; by similarity)
- Rattus norvegicus (Rat): Gpat3, Glycerol-3-phosphate acyltransferase 3 (Q4V8J4; physiological direction left-to-right; by similarity)
- Xenopus laevis (African clawed frog): gpat3, Glycerol-3-phosphate acyltransferase 3 (Q68F37; physiological direction left-to-right; by similarity)

Literature: PMID:21873652, PMID:16620771, PMID:19318427
